# SMURF1
Type: protein
Organism: Homo sapiens
Identifier: Q9HCE7
Protein name: E3 ubiquitin-protein ligase SMURF1

Targets:
SMURF1 is a component of PARD6/SMURF1 (complex). PMID 15761148
SMURF1 down-regulates the activity of CTNND1 by monoubiquitination. PMID 32010791
SMURF1 destabilizes SMAD7 by polyubiquitination. PMID 11278251
SMURF1 destabilizes TBX6 by polyubiquitination. PMID 19561075
SMURF1 destabilizes TGFBR1 by polyubiquitination. PMID 11278251
SMURF1 down-regulates the activity of SMAD6 by relocalization. PMID 22298955
SMURF1 down-regulates BMPR1A by ubiquitination. PMID 22298955, PMID 17317136
SMURF1 down-regulates BMPR2 by ubiquitination. PMID 22298955, PMID 17317136
SMURF1 destabilizes DAB2IP by ubiquitination. PMID 27858941
SMURF1 destabilizes FERMT2 by ubiquitination. PMID 28408404
SMURF1 down-regulates the quantity of NFIC by ubiquitination. PMID 22195013
SMURF1 down-regulates the activity of RUNX2 by ubiquitination. PMID 14701828, PMID 12738770
SMURF1 down-regulates SMAD1 by ubiquitination. PMID 22298955
SMURF1 down-regulates SMAD1/5/8 (protein family) by ubiquitination. PMID 22298955
SMURF1 down-regulates the activity of SMAD4 by ubiquitination. PMID 15817471
SMURF1 down-regulates SMAD5 by ubiquitination. PMID 22298955
SMURF1 down-regulates the activity of SMAD7 by ubiquitination. PMID 12519765
SMURF1 down-regulates SMAD9 by ubiquitination. PMID 22298955
SMURF1 destabilizes SRSF5 by ubiquitination. PMID 29942010
SMURF1 down-regulates the activity of TGFBR1 by ubiquitination. PMID 17317136
SMURF1 down-regulates the activity of TGFBR2 by ubiquitination. PMID 22298955
SMURF1 destabilizes TRIB2 by ubiquitination. PMID 24089522
SMURF1 down-regulates the activity of UVRAG by ubiquitination at Lys559, Lys517. PMID 30686098
SMURF1 acts, with unknown effect, on ANKRD13A by ubiquitination. PMID 20804422
SMURF1 acts, with unknown effect, on ANKRD13D by ubiquitination. PMID 20804422
SMURF1 acts, with unknown effect, on ANKS4B by ubiquitination. PMID 20804422
SMURF1 acts, with unknown effect, on ANXA6 by ubiquitination. PMID 20804422
SMURF1 acts, with unknown effect, on ASCC2 by ubiquitination. PMID 20804422
SMURF1 acts, with unknown effect, on C7orf50 by ubiquitination. PMID 20804422
SMURF1 acts, with unknown effect, on C9orf78 by ubiquitination. PMID 20804422
SMURF1 acts, with unknown effect, on CALCOCO1 by ubiquitination. PMID 20804422
SMURF1 acts, with unknown effect, on CCDC69 by ubiquitination. PMID 20804422
SMURF1 acts, with unknown effect, on CUEDC1 by ubiquitination. PMID 20804422
SMURF1 acts, with unknown effect, on ELOF1 by ubiquitination. PMID 20804422
SMURF1 acts, with unknown effect, on ENTR1 by ubiquitination. PMID 20804422
SMURF1 acts, with unknown effect, on FAF2 by ubiquitination. PMID 20804422
SMURF1 acts, with unknown effect, on FKBP3 by ubiquitination. PMID 20804422
SMURF1 acts, with unknown effect, on HOMER2 by ubiquitination. PMID 20804422
SMURF1 acts, with unknown effect, on ILRUN by ubiquitination. PMID 20804422
SMURF1 acts, with unknown effect, on IMPACT by ubiquitination. PMID 20804422
SMURF1 acts, with unknown effect, on KRT36 by ubiquitination. PMID 20804422
SMURF1 acts, with unknown effect, on MINDY3 by ubiquitination. PMID 20804422
SMURF1 acts, with unknown effect, on ODF2 by ubiquitination. PMID 20804422
SMURF1 acts, with unknown effect, on OTUD6B by ubiquitination. PMID 20804422
SMURF1 acts, with unknown effect, on PADI4 by ubiquitination. PMID 20804422
SMURF1 acts, with unknown effect, on PRR16 by ubiquitination. PMID 20804422
SMURF1 acts, with unknown effect, on RABEP2 by ubiquitination. PMID 20804422
SMURF1 acts, with unknown effect, on RAD23A by ubiquitination. PMID 20804422
SMURF1 acts, with unknown effect, on SLAIN2 by ubiquitination. PMID 20804422
SMURF1 acts, with unknown effect, on TOM1 by ubiquitination. PMID 20804422
SMURF1 acts, with unknown effect, on TOM1L2 by ubiquitination. PMID 20804422
SMURF1 acts, with unknown effect, on TPM4 by ubiquitination. PMID 20804422
SMURF1 acts, with unknown effect, on UBQLN1 by ubiquitination. PMID 20804422
SMURF1 acts, with unknown effect, on UBXN6 by ubiquitination. PMID 20804422
SMURF1 acts, with unknown effect, on ZFAND5 by ubiquitination. PMID 20804422